SNAI1 (snail homolog 1 (Drosophila))
Signalling relations curated in SPIKE. Organism: Homo sapiens.

Upstream: FGFR1 regulates (effect not stated) SNAI1 by indirect. Extracted automatically from Kegg XML filespath:hsa04520
Upstream: TLR3 regulates (effect not stated) SNAI1 by indirect. Extracted automatically from Kegg XML filespath:hsa04520
Downstream: SNAI1 inhibits (-) CDH1. Extracted automatically from Kegg XML filespath:hsa04520
Interacts with: RELA [PMID 19411070]; GSK3B (IP) [PMID 16189514]; EGR1 (IP) [PMID 20121949]; BTRC (IP) [PMID 19411070]; CSN2 [PMID 19411070]; ODAD4 (Y2H) [PMID 17145710]; QRICH2 (Y2H) [PMID 17145710]